L-ascorbate degradation in Escherichia coli O45:K1 (strain S88 / ExPEC)

Class: Cofactor degradation

Sub-pathway: D-xylulose 5-phosphate from L-ascorbate
Step 1 of 4: Probable L-ascorbate-6-phosphate lactonase UlaG, gene ulaG (ECS88_4778), UniProt B7MLJ7, EC 3.1.1.-
  L-ascorbate 6-phosphate + H2O = 3-dehydro-L-gulonate 6-phosphate [RHEA:28803]
  Cofactors: a divalent metal cation
  Location: Cytoplasm
  Function: Probably catalyzes the hydrolysis of L-ascorbate-6-P into 3-keto-L-gulonate-6-P. Is essential for L-ascorbate utilization under anaerobic conditions.
  Evidence for the pathway: by sequence model
Step 2 of 4: 3-keto-L-gulonate-6-phosphate decarboxylase UlaD, gene ulaD (ECS88_4782), UniProt B7MLK1, EC 4.1.1.85
  3-dehydro-L-gulonate 6-phosphate + H(+) = L-xylulose 5-phosphate + CO2 [RHEA:14353]
  Cofactors: Mg(2+)
  Function: Catalyzes the decarboxylation of 3-keto-L-gulonate-6-P into L-xylulose-5-P. Is involved in the anaerobic L-ascorbate utilization.
  Evidence for the pathway: by sequence model
Step 3 of 4: L-ribulose-5-phosphate 3-epimerase UlaE, gene ulaE (ECS88_4783), UniProt B7MLK2, EC 5.1.3.22
  L-ribulose 5-phosphate = L-xylulose 5-phosphate [RHEA:18497]
  Evidence for the pathway: by sequence model
Step 4 of 4: L-ribulose-5-phosphate 4-epimerase UlaF, gene ulaF (ECS88_4784), UniProt B7MLK3, EC 5.1.3.4
  L-ribulose 5-phosphate = D-xylulose 5-phosphate [RHEA:22368]
  Cofactors: Zn(2+)
  Evidence for the pathway: by sequence model
